anthrax toxin
organism not stated, Comparative Toxicogenomics Database, MeSH C030325

Anthrax toxin results in decreased activity of protein:
- NR3C1, PGR (PMID 15964137)
